Candidate Homo sapiens genes, from OCR of the figure and alias matching: EGFR, PTEN, MTOR

Caption: Epidermal growth factor receptor (EGFR)/EGFR variant III (EGFRvIII)-dependent biological signaling pathways. EGFR and EGFRvIII are able to induce signaling through canonical receptor tyrosine kinase (RTK) pathways comprising the RAS-RAF-MEK-ERK pathway and phosphatidylinositol 3-kinase (PI3K) signaling pathway.
Paper: Advances in Targeting the Epidermal Growth Factor Receptor Pathway by Synthetic Products and Its Regulation by Epigenetic Modulators as a Therapy for Glioblastoma. Muhammad Nadeem Abbas, et al. Cells. 2019 Apr;8(4):350. PMC6523687, Figure 1
Pathway figure: Epidermal growth factor receptor (EGFR)/EGFR variant III (EGFRvIII)-dependent biological signaling pathways
